Alterations in the PI3K pathway in malignant B cells
The phosphoinositide 3-kinase signaling pathway in normal and malignant B cells: activation mechanisms, regulation and impact on cellular functions. Samantha D. Pauls, et al. Front Immunol. 2012;3:224. PMC3414724, F4

Alterations in the PI3K pathway in malignant B cells. In malignant B cells, several pathway players have been found to be over-expressed or hyper-phosphorylated. The figure illustrates signaling molecules whose expression, phosphorylation or activity are reported to be altered in malignant B cells (green indicates increased activity, red indicates reduced activity). Altered molecules discussed in the text include p110 subunits, Lyn, Syk, Btk, Akt, TC21, and the BCR signaling chain CD79b. The formation of a non-physiological complex between Lyn and Hsp90 in malignant B cells is indicated. Increased expression of microRNA species that target PTEN and SHIP are reported to reduce expression of these phosphatases. Moreover, the PTEN kinase CK2 is reported to be over-expressed which may diminish PTEN activity. ZAP-70 is expressed in some B cell malignancies, however the impact on the PI3K pathway is currently not clear.

Text mining of the figure suggests these Homo sapiens genes: BCR, CD19, PI3, PTEN, SYK
